YET2 (SGD:S000004643)
Organism: Saccharomyces cerevisiae S288C
Type: Gene Ontology causal activity model

Annotated activities:
- YET2 has no recorded molecular function [no data found: GO_REF:0000015]
- YET2 has no recorded biological process [no data found: GO_REF:0000015]
Other statements:
- YET2 (located in endoplasmic reticulum) [high throughput direct assay: PMID 26928762]